Relations of Homo sapiens IL1F10 in Comparative Toxicogenomics Database, through Pathway Commons
Pathway Commons computed the links between genes from records about chemicals. Many just mean that two genes share a chemical or a treatment in the cited papers.

IL1F10 changes the state of AHR [PMID 18180859, 29724254, 31846791, 32376357]; AR [PMID 12970580, 24555532, 31846791]; AREG [PMID 22820758, 23159501, 23548138, 31846791]; ATF6 [PMID 19675143, 20554909, 31846791]; BAK1 [PMID 28189646, 31846791]; BCL2L1 [PMID 28189646, 31846791]; BID [PMID 12576300, 17265450, 31846791]; CASP1 [PMID 28814068, 30878009, 31313453, 31836503, 31846791, 33159583 and 2 more]; CASP3 [PMID 16946128, 20554909, 26472149, 26867688, 27187980, 30698894 and 10 more]; CASP9 [PMID 19675143, 26867688, 31846791, 32985769, 34718062]; CCL2 [PMID 10359894, 10919993, 17618502, 20026096, 20801209, 21652769 and 4 more]; CCL5 [PMID 10359894, 10919993, 31846791, 32487172]; CDKN2A [PMID 31551408, 31846791]; CRP [PMID 19675143, 31846791]; CSF2 [PMID 10051702, 10645887, 11694458, 17618502, 19460412, 20801209 and 6 more]; CSF3 [PMID 20026096, 31846791]; CXCL1 [PMID 23638009, 25219656, 27377055, 28555929, 31822346, 31846791]; CXCL8 [PMID 10051702, 10359894, 10919993, 15744755, 17450221, 17618502 and 30 more]; CYP1A1 [PMID 18180859, 29724254, 31846791, 32376357]; DNMT1 [PMID 31551408, 31846791]; DNMT3B [PMID 31551408, 31846791]; EP300 [PMID 17395887, 31846791]; EREG [PMID 29703138, 31846791]; ESR1 [PMID 15253042, 31846791]; EZH2 [PMID 31551408, 31846791].
IL1F10 changes the state of FGF2 [PMID 31026735, 31846791]; HSPA1A [PMID 19675143, 31846791]; IFNG [PMID 19159656, 28253935, 29202419, 31846791, 32620109]; IL10 [PMID 17618502, 23638009, 26588473, 31846791, 32620109]; IL13 [PMID 31846791, 32725971, 36549504]; IL17A [PMID 31086988, 31846791, 35670047]; IL18 [PMID 17630318, 31846791]; IL1A [PMID 21818627, 23962744, 28341207, 29103985, 31846791]; IL1B [PMID 15744755, 17618502, 18406506, 18700232, 20026096, 20801209 and 17 more]; IL24 [PMID 29703138, 31846791]; IL4 [PMID 19159656, 23618096, 31846791]; IL5 [PMID 26588473, 31846791, 32725971]; IL6 [PMID 11216681, 15744755, 17301066, 17450221, 17618502, 17630318 and 40 more]; IL7 [PMID 20026096, 31846791]; KDM2A [PMID 31551408, 31846791]; LYZ [PMID 31301536, 31846791]; MMP1 [PMID 19337515, 29731195, 31846791]; MMP2 [PMID 26179980, 29559844, 31846791]; MMP9 [PMID 29716632, 31846791, 35247514]; MUC5AC [PMID 29787794, 31846791]; NFKB1 [PMID 16890772, 31846791]; NOTCH1 [PMID 31846791, 33159583]; PARP1 [PMID 27187980, 31846791, 35303175]; PDGFB [PMID 28189646, 31846791]; PTGS2 [PMID 17395887, 31846791].
IL1F10 changes the state of PTK2 [PMID 16946128, 17680010, 19573573, 22273695, 24139157, 26989813 and 2 more]; RELA [PMID 16890772, 21665565, 31846791]; TET1 [PMID 31551408, 31846791]; TGFA [PMID 22820758, 24555532, 31846791]; TGFB1 [PMID 11216681, 15744755, 31846791]; TIMP1 [PMID 29716632, 31743964, 31846791]; TNF [PMID 8886760, 10919993, 15613243, 15744755, 16705808, 17301066 and 26 more]; TSLP [PMID 18049884, 31743964, 31846791]; VEGFA [PMID 17630318, 29703138, 31026735, 31846791].
IL1F10 has its state changed by ABCC1 [PMID 12018890, 23052202, 26598702]; AQP9 [PMID 15336539, 16968895, 19100828, 23563754, 25953102, 26598702]; CSF3 [PMID 22940758, 26598702]; SLC2A1 [PMID 17064664, 26598702].
IL1F10 is affected by Arsenic [PMID 24675094]; Arsenic Trioxide [PMID 26598702]; CGP 52608 [PMID 28238834]; Lactic Acid [PMID 30851411]; aflatoxin B1 [PMID 27153756]; benzo[a]pyrene [PMID 27901495]; bisphenol A [PMID 31601247]; fulvestrant [PMID 31601247]; hydroquinone [PMID 31256213]; ivermectin [PMID 32959892]; lipopolysaccharide; silicon dioxide [PMID 25895662]; triclosan [PMID 20507366].
IL1F10 is in a complex with RORA.